Possible Homo sapiens genes, matched automatically to the figure's text: RPIA, RPE, CIT, SDHA

Caption: Time-series transcriptome analysis for adaptive evolution of E. coli to ethanol stress. Expression changes of representative genes in the central metabolic pathway including glycolysis, the pentose phosphate pathway, and TCA cycle are shown. In each inset, the horizontal axis shows time (hours), and the vertical axis shows expression level (a.u.). Expression levels of 0 h in each gene represent the ones of parent strain. Asterisks (*) indicate expression levels of parent strain obtained without adding ethanol as a reference. The numbers of generations from 0 to 2000 h were strain A:1025, B:1002, C:950, D:990, E:954, and F:938, respectively. Abbreviations: 2PG, 2-Phosphoglyceric acid; 3PG, 3-phosphoglycerate; AcCoA, acetyl-CoA; αKG, α-ketoglutarate; BPG, 1,3-bisphosphoglycerate; Cit, citrate; E4P, erythrose4-phosphate; F6P, fructose 6-phosphate; FBP, fructose 1,6-bisphosphate; GAP, glyceraldehyde 3-phosphate; G6P, glucose 6-phosphate; Oxa, oxaloacetate; PEP, phosphoenolpyruvate; Pyr, pyruvate; R5P, ribose 5-phosphate; S7P, sedoheptulose 7-phosphate; Suc, succinate; X5P, xylulose 5-phosphate
Paper: Phenotypic convergence in bacterial adaptive evolution to ethanol stress. Takaaki Horinouchi, et al. BMC Evol Biol. 2015;15:180. PMC4559166, F1
Pathway figure: Time-series transcriptome analysis for adaptive evolution of E
